OptFlux repository model iMA871: Acetate/Acetaldehyde/Ethanol metabolism
Organism: an organism that the file does not name
9 reactions and 30 genes.

- Ethanol_C2H6O + NAD(+)_C21H27N7O14P2 <-> NADH_C21H29N7O14P2 + Acetaldehyde_C2H4O in the cytoplasm. Alcohol dehydrogenase (adhA) (EC 1.1.1.1), encoded by (((((((((((((((((g46038 or g204476) or g205557) or g170152) or g206534) or g174157) or g194416) or g190222) or g177276) or g43351) or g179042) or g39027) or g195091) or g44729) or g134944) or g42017) or g41439) or g41421) or g40925.
- Ethanol_C2H6O + NADP(+)_C21H28N7O17P3 <-> Acetaldehyde_C2H4O + NADPH_C21H30N7O17P3 in the cytoplasm. Alcohol dehydrogenase (Catalysed by Glycerol dehydrogenase II (NADP+) EC 1.1.1.72) (EC 1.1.1.2), encoded by g190030 or g184073.
- H2O_H2O + Acetaldehyde_C2H4O + NAD(+)_C21H27N7O14P2 -> NADH_C21H29N7O14P2 + Acetate_C2H4O2 in the cytoplasm. Aldehyde dehydrogenase (NAD+) (aldA) (EC 1.2.1.3), encoded by ((((g57028 or g55742) or g37719) or g57243) or g40734) or g187856.
- ATP_C10H16N5O13P3 + Coenzyme A_C21H36N7O16P3S + Acetate_C2H4O2 -> AMP_C10H14N5O7P + Acetyl-CoA_C23H38N7O17P3S + Pyrophosphate_H4O7P2 in the cytoplasm. Acetyl-CoA synthase (acuA) (EC 6.2.1.1), encoded by g214348.
- H2O_H2O + Acetyl-CoA_C23H38N7O17P3S -> Coenzyme A_C21H36N7O16P3S + Acetate_C2H4O2 in the cytoplasm. Acetyl-CoA hydrolase (EC 3.1.2.1), encoded by g214587.
- NAD(+)_C21H27N7O14P2 + Ethanol_C2H6O <-> NADH_C21H29N7O14P2 + Acetaldehyde_C2H4O in the mitochondria. Alcohol dehydrogenase (EC 1.1.1.1), encoded by (((((((((((((((((g46038 or g204476) or g205557) or g170152) or g206534) or g174157) or g194416) or g190222) or g177276) or g43351) or g179042) or g39027) or g195091) or g44729) or g134944) or g42017) or g41439) or g41421) or g40925.
- NAD(+)_C21H27N7O14P2 + H2O_H2O + Acetaldehyde_C2H4O -> NADH_C21H29N7O14P2 + Acetate_C2H4O2 in the mitochondria. Aldehyde dehydrogenase (NAD+) (adhA) (EC 1.2.1.3), encoded by ((((g57028 or g55742) or g37719) or g57243) or g40734) or g187856.
- Coenzyme A_C21H36N7O16P3S + ATP_C10H16N5O13P3 + Acetate_C2H4O2 -> Pyrophosphate_H4O7P2 + Acetyl-CoA_C23H38N7O17P3S + AMP_C10H14N5O7P in the mitochondria. Acetyl-CoA synthase (EC 6.2.1.1), encoded by g185892.
- H2O_H2O + Acetyl-CoA_C23H38N7O17P3S -> Coenzyme A_C21H36N7O16P3S + Acetate_C2H4O2 in the mitochondria. Acetyl-CoA hydrolase (EC 3.1.2.1), encoded by g214587.